Drug: Tilatamig samrotecan (USAN/INN)
KEGG drug D13067

Properties
- Formula: C6731H10354N1750O2122S51
- Exact mass: 151284.1843
- Mol weight: 151378.09
- Type: Antibody-drug conjugate

Efficacy
- Antineoplastic

Targets
- MET
- EGFR
- TOP1

Pathways of the targets
- MAPK signaling pathway (hsa04010)
- Ras signaling pathway (hsa04014)
- Rap1 signaling pathway (hsa04015)
- PI3K-Akt signaling pathway (hsa04151)
- Pathways in cancer (hsa05200)

Classification
- Target-based classification of drugs > Protein kinases > Receptor tyrosine kinases (RTK) > EGFR family > EGFR
- Target-based classification of drugs > Protein kinases > Receptor tyrosine kinases (RTK) > MET family > MET
- Target-based classification of drugs > Enzymes > Isomerases (EC5) > DNA topoisomerase > TOP1

Cross-references
- CAS: 2868265-77-2
- PubChem: 505917340
